Reaction catalysed:
- beta-amyrin + reduced [NADPH--hemoprotein reductase] + O2 = 16alpha-hydroxy-beta-amyrin + oxidized [NADPH--hemoprotein reductase] + H2O + H(+)
Rhea reactions: beta-amyrin + reduced [NADPH--hemoprotein reductase] + O2 = 16alpha-hydroxy-beta-amyrin + oxidized [NADPH--hemoprotein reductase] + H2O + H(+) (RHEA:56708)
Cofactors recorded on its proteins: heme (1)

Swiss-Prot proteins (1 in 1 organisms):
- Maesa lanceolata (False assegai): CYP87D16 (A0A0B4KZX8)

This is EC 1.14.14.171, beta-amyrin 16alpha-hydroxylase.
Other names: CYP87D16
Class: Oxidoreductases (EC 1.-.-.-) > Acting on paired donors, with incorporation or reduction of molecular oxygen. The oxygen incorporated need not be derived from O2 (EC 1.14.-.-) > With reduced flavin or flavoprotein as one donor, and incorporation of one atom of oxygen (EC 1.14.14.-)
Comments:
- A cytochrome P450 (heme-thiolate) protein isolated from the plant Maesa lanceolata (false assegai).
- Involved in the biosynthesis of maesasaponins.
- It also acts on some derivatives of beta-amyrin such as erythrodiol or oleanolic acid.
